DPL1 (Sphingosine-1-phosphate lyase, Q05567), Saccharomyces cerevisiae S288c
============================================================

Lipid metabolism enzyme curated in SwissLipids (SLP:000000071). Curated reactions: 2.

1. sphinganine 1-phosphate => hexadecanal + phosphoethanolamine (RHEA:18594)
2. 1 phytosphingosine 1-phosphate => 1 phosphoethanolamine + 1 (2R)-hydroxyhexadecanal (RHEA:55209)